RAB11B: pathway-derived functional interactions
Reactome functional interaction network. Organism: Homo sapiens.

RAB11B is functionally linked, without direction, to [same complex, shared input] CHM, CHML, RABGGTA, RABGGTB, TBC1D14, ULK1.